CID2950007
Mus musculus, Comparative Toxicogenomics Database, MeSH C581055

Effects on cell and tissue processes:
- CID2950007 promotes the reaction [bisphenol AF affects nucleus organization], in Spermatogonia, Cell Line, Cell Nucleus (PMID 36625514)
- CID2950007 inhibits the reaction [dimethyl phosphate results in increased positive regulation of cell migration], in Macrophages, Cell Line (PMID 37270087)
- CID2950007 inhibits the reaction [dimethyl phosphate results in increased positive regulation of filopodium assembly], in Macrophages, Cell Line (PMID 37270087)
